Reaction: aurachin B:NAD+ 3-oxidoreductase
KEGG reaction R11149

## Equation
Aurachin B + NAD+ + H2O <=> 4-Hydroxy-2-methyl-3-oxo-4-[(2E,6E)-farnesyl]-3,4-dihydroquinoline 1-oxide + NADH + H+

## Compounds
- H2O (C00001, H2O)
- NAD+ (C00003, C21H28N7O14P2)
- NADH (C00004, C21H29N7O14P2)
- H+ (C00080, H)
- Aurachin B (C21140, C25H33NO2)
- 4-Hydroxy-2-methyl-3-oxo-4-[(2E,6E)-farnesyl]-3,4-dihydroquinoline 1-oxide (C21141, C25H33NO3)

## Substrate-product pairs
- NAD+ / NADH (RC00001)
- Aurachin B / 4-Hydroxy-2-methyl-3-oxo-4-[(2E,6E)-farnesyl]-3,4-dihydroquinoline 1-oxide (RC03371)

## Pathways
- Biosynthesis of various antibiotics (map00998)
- Metabolic pathways (map01100)
- Biosynthesis of secondary metabolites (map01110)

## Modules
- Aurachin biosynthesis, anthranilate => aurachin A (M00848)

## Enzymes
- aurachin B dehydrogenase (EC 1.1.1.394)

## Orthologs
- aurachin B dehydrogenase (auaH, K21271)

## Comment
- two-step reaction (see R11148+R11147)
